MNXR133073: CTP synthase (glutamine hydrolyzing)

Reaction: UTP (MNXM1101474) + ATP (MNXM3) + hydrazine (MNXM728383) = N4-Amino-CTP (MNXM164992) + ADP (MNXM40333) + phosphate (MNXM9)
Not balanced or not checked.
Compounds:
- UTP (MNXM1101474; chebi:46398), C9H11N2O15P3, charge -4, SMILES O=C1C=CN([C@@H]2O[C@H](COP(=O)([O-])OP(=O)([O-])OP(=O)([O-])[O-])[C@@H](O)[C@H]2O)C(=O)N1
- ATP (MNXM3; chebi:30616), C10H12N5O13P3, charge -4, SMILES NC1=NC=NC2=C1N=CN2[C@@H]1O[C@H](COP(=O)([O-])OP(=O)([O-])OP(=O)([O-])[O-])[C@@H](O)[C@H]1O
- hydrazine (MNXM728383; chebi:15571), H4N2, charge 0, SMILES [H]N([H])N([H])[H]
- N4-Amino-CTP (MNXM164992; sabiorkM:20972)
- ADP (MNXM40333; chebi:456216), C10H12N5O10P2, charge -3, SMILES NC1=NC=NC2=C1N=CN2[C@@H]1O[C@H](COP(=O)([O-])OP(=O)([O-])[O-])[C@@H](O)[C@H]1O
- phosphate (MNXM9; chebi:43474), HO4P, charge -2, SMILES [H]OP(=O)([O-])[O-]
EC numbers: 6.3.4.2 (CTP synthase (glutamine hydrolyzing))

The same reaction in each source database:
- SABIO-RK 6950: ATP + UTP + Hydrazine = ADP + Phosphate + N4-Amino-CTP
